Possible Homo sapiens genes, matched automatically to the figure's text: RHO, PKN1, GFAP, CYFIP1, TGFBI, SCAR3, PARG, CDC42, ELK1

Caption: IPA analysis of differentially expressed proteins related to actin cytoskeleton activation. (A) Signaling cascade of Rho Family GTPases pathway. Red circles represent over-expression of proteins in HK ells treated with undiluted AS. (B) IPA upstream/downstream analysis link some differentially expressed proteins with the activation of HK cells by TGF-β1 and the activation of the cytoskeleton organization.
Paper: Proteomic Characterization of Plasma Rich in Growth Factors and Undiluted Autologous Serum. Eduardo Anitua, et al. Int J Mol Sci. 2021 Nov;22(22):12176. PMC8618701, F5
Pathway figure: Proteomic Characterization of Plasma Rich in Growth Factors and Undiluted Autologous Serum
